Organism: Pseudomonas aeruginosa PAO1
Location: Cytoplasmic
General function: poly-hydroxybutyrate biosynthetic process
Specific function: transferase activity, transferring acyl groups

## Gene Ontology
Function: transferase activity, transferring acyl groups
Process: poly-hydroxybutyrate biosynthetic process

Protein: poly(3-hydroxyalkanoic acid) synthase 2 PHA-polymerase 2 (phaC2, PA5058); also called phaC